Organism: Bacillus subtilis 168
Source: SubtiWiki

Genes in order:
1. hisZ (BSU_34930): regulatory subunit for ATP phosphoribosyltransferase (HisG)
2. hisG (BSU_34920): ATP phosphoribosyltransferase
3. hisD (BSU_34910): histidinol dehydrogenase
4. hisB (BSU_34900): imidazoleglycerol-phosphate dehydratase
5. hisH (BSU_34890): imidazole glycerol phosphate synthase (glutaminase subunit)
6. hisA (BSU_34880): phosphoribosylformimino-5-aminoimidazole carboxamide ribotide isomerase, homologue to HisF
7. hisF (BSU_34870): imidazole glycerol phosphate synthase (synthase subunit)
8. hisI (BSU_34860): phosphoribosyl-AMP cyclohydrolase /phosphoribosyl-ATP pyrophosphohydrolase

Unknown: rnpM

Operon: hisZ to hisI operon
